Organism: Homo sapiens

Complexes listed under this subunit:
[this subunit] x2 [PDB; PDB:5jpv, PDB:5jq1]

Subunit: ASGR1